An enzyme class
Reactions measured:
- ATP + Biotin + Apo-[acetyl-CoA:carbon-dioxide ligase (ADP-forming)] <-> Diphosphate + AMP + [Acetyl-CoA:carbon-dioxide ligase (ADP-forming)]
- Biotinyl-5'-AMP + Apo-[carboxylase] <-> AMP + Holo-[carboxylase]

EC 6.3.4.15, biotin---[acetyl-CoA-carboxylase] ligase (SABIO-RK enzyme)
Other names: biotin:apo-[acetyl-CoA:carbon-dioxide ligase (ADP-forming)] ligase (AMP-forming); biotin-[acetyl-CoA carboxylase] synthetase; biotin-[acetyl coenzyme A carboxylase] synthetase; acetyl coenzyme A holocarboxylase synthetase; acetyl CoA holocarboxylase synthetase; biotin:apocarboxylase ligase; Biotin holoenzyme synthetase; HCS
Class: Ligases > Forming carbon-nitrogen bonds > Other carbon--nitrogen ligases